MNXR97961: Estrone 3-sulfate transport via bicarbonate countertransport

Reaction: hydrogencarbonate (MNXM1094693) [side 1] + estrone 3-sulfate (MNXM727399) [side 2] = hydrogencarbonate (MNXM1094693) [side 2] + estrone 3-sulfate (MNXM727399) [side 1]
Mass and charge balanced. Transport between compartments.
Compounds:
- hydrogencarbonate (MNXM1094693; chebi:17544), CHO3, charge -1, SMILES [H]OC(=O)[O-]
- estrone 3-sulfate (MNXM727399; chebi:60050), C18H21O5S, charge -1, SMILES C[C@]12CC[C@@H]3C4=C(C=C(OS(=O)(=O)[O-])C=C4)CC[C@H]3[C@@H]1CCC2=O

The same reaction in each source database:
- BiGG ESTRONESt (Estrone 3-sulfate transport via bicarbonate countertransport): Bicarbonate [extracellular] + Estrone 3-sulfate [cytosol] = Bicarbonate [cytosol] + Estrone 3-sulfate [extracellular]
- Rhea 73055: estrone 3-sulfate(out) + hydrogencarbonate(in) = estrone 3-sulfate(in) + hydrogencarbonate(out)
- VMH ESTRONESt: Bicarbonate [cytosol] + estrone 3-sulfate(1-) [extracellular] => Bicarbonate [extracellular] + estrone 3-sulfate(1-) [cytosol]
